Activation of Hh signaling in hepatocytes and NKT cells promotes OPN production
Role of canonical Hedgehog signaling pathway in liver. Lili Gao, et al. Int J Biol Sci. 2018;14(12):1636-1644. PMC6216024, F4

Activation of Hh signaling in hepatocytes and NKT cells promotes OPN production. (A) Activation of Hh signaling in hepatocytes increases the production of OPN, which subsequently enhanced the macrophage-mediated proinflammatory response. (B) Activation of Hh signaling in NKT cells associates OPN promotes HSC activation and liver fibrogenesis.
